Pathway figure: Proposed network of phytohormones for Si-mediated potato late blight resistance
Paper: Foliar Application of Silicon Enhances Resistance Against Phytophthora infestans Through the ET/JA- and NPR1- Dependent Signaling Pathways in Potato. Xiaojing Xue, et al. Front Plant Sci. 2021;12:609870. PMC7876464, F9

Caption: A proposed network of phytohormones for Si-mediated potato late blight resistance. Foliar spraying Si triggers the early ET accumulation in potato leaves. It induces the expression of JA synthesis-related genes to increase the levels of JA and JA-Ile and to suppress the level of SA. However, Si-mediated resistance is required for JA accumulation and independent on JA signaling pathway. Moreover, independent on SA signaling pathway, Si specifically activates StNPR1 induce the expression of NPR1-dependent PR genes to mediate the resistance against P. infestans.
